Class: G protein-coupled receptor

Ligands:
1. Endogenous: C5a [C5] (agonist, full agonist; pIC50 9.1-9.2; human; PMID 15661745, 10602324)
2. Endogenous: C5a des-Arg [C5] (agonist, partial agonist; pIC50 6.2-6.4; human; PMID 11773063)
3. Endogenous: ribosomal protein S19 [RPS19] (agonist, full agonist; human; PMID 11107061)
4. Approved drug: avacopan (antagonist; pIC50 9.7; human; PMID 27768695)
5. N-methyl-Phe-Lys-Pro-D-Cha-Cha-D-Arg-CO2H (agonist, full agonist; pIC50 7.6; human; PMID 1732540, 7930622)
6. BM213 (agonist, biased agonist; pEC50 7.2; human; PMID 34762432)
7. BM221 (agonist; pEC50 8.2; human; PMID 34762432)
8. C5a [C5] (agonist, full agonist; pEC50 8.0-9.0; human; PMID 10602324, 9881961)
9. Eu-DTPA-[Ser27, Nle70]hC5a (agonist; human; PMID 34927012)
10. NDT9513727 (agonist, inverse agonist; pIC50 7.9; human; PMID 18753409)
11. YSFKPMPLaR (agonist; pEC50 5.5; human; PMID 11403208)
12. YSFKPMPLaR (agonist, full agonist; pIC50 5.4-6.7; human; PMID 9083476)
13. [125I]C5a (human) (agonist, full agonist; pKd 8.7; human; PMID 4020139)
14. lactomedin 1 (agonist; human; PMID 26297549, 31036565)
15. N-methyl-Phe-Lys-Pro-D-Cha-Trp-D-Arg-CO2H (antagonist; pIC50 7.2; human; PMID 7930622)
16. A8Δ71-73 (antagonist; pIC50 7.6; mouse; PMID 14570896)
17. ACT-1014-6470 (antagonist; pIC50 8.0; human; PMID 36285509)
18. AcPhe-Orn-Pro-D-Cha-Trp-Arg (antagonist; pIC50 7.9; human; PMID 9719594)
19. C089 (antagonist; pIC50 6.7; human; PMID 7930622)
20. CHIPS (antagonist; pKd 9.0; human; PMID 15153520)
21. DF2593A (antagonist; pIC50 8.3; human; PMID 25385614)
22. DF3016A (antagonist; pIC50 7.3; human; PMID 30953275)
23. DF3966A (antagonist; human; PMID 37722320)
24. JPE1375 (antagonist; pIC50 7.0; human; PMID 16876401)
25. L-156,602 (antagonist; pIC50 5.7; human; PMID 7768675)
26. NDT9520492 (antagonist; pKi 7.5; human; PMID 16230349)
27. PMX205 (antagonist; pIC50 7.5; human; PMID 15044616, 32682759)
28. PMX53 (antagonist; pIC50 7.1-7.7; human; PMID 11403208, 15044616, 25170421, 25150279)
29. RPR121154 (antagonist; pIC50 6.1; human)
30. W54011 (antagonist; pKi 8.7; human; PMID 12384495)

Rank order of potency: C5a, C5a des-Arg > C3a (Human)
Rank order of potency: C5a, C5a des-Arg > C3a (Mouse)
Rank order of potency: C5a, C5a des-Arg > C3a (Rat)

Target: C5a1 receptor
Family: Complement peptide receptors
Genes: human C5AR1; mouse C5ar1; rat C5ar1